NLRP4: pathway-derived functional interactions
Reactome functional interaction network. Organism: Homo sapiens.

- NLRP4 acts on [catalysis, shared input] RPS27A, UBA52, UBB, UBC.
- NLRP4 inhibits (-) [inhibition, same complex, same reaction, shared input] IRF3.
- NLRP4 is functionally linked, without direction, to [same complex, same reaction, shared input] STING1, TBK1, ZBP1.
- NLRP4 is functionally linked, without direction, to [same complex, shared input] DTX4.